Virtual Cell model, repository smgroves/VCell_Analysis: 02_23_26 CPC_metacentric_transition_MCF10A_chr19_PMP1

cloned from '02_23_26 CPC_metacentric_tensed_MCF10A_chr19_PMP1' owned by user aca9pw
cloned from '01_06_26 CPC_metacentric_relaxed_MCF10A_chr19_PMP1_CPCactive_newKcat' owned by user smgroves
cloned from '01_03_26 CPC_metacentric_relaxed_MCF10A_chr19_PMP1_CPCactive' owned by user aca9pw
cloned from '06_21_25 CPC_metacentric_relaxed_model' owned by user 234.rosee
cloned from '02_24_25 CPC_metacentric_relaxed_model' owned by user aca9pw
cloned from '10_16_23_CPC_relaxed_RefModel_128x64' owned by user smgroves
cloned from '08_21_23_CPC_relaxed_RefModel_Mps1_phos_Plk1a transactiv' owned by user aca9pw
cloned from 'sam_07_31_23_CPC_model_relaxed_IX_hdiffusion_LineGeometry_.01um' owned by user sampresman
cloned from '07_31_23_CPC_model_relaxed_IX_hdiffusion_LineGeometry_.02um_dslow' owned by user aca9pw
cloned from 'sam_07_17_23_CPC_model_relaxed_IX_hdiffusion_LineGeometry_.02um' owned by user sampresman
cloned from '06_14_23_CPC_model_relaxed_IX_kpps' owned by user aca9pw


Species
- HASPINi: initial vcField('_02_23_PMP1_relaxed', 'HASPINi', t_transition, 'Volume')
- HASPINa: initial vcField('_02_23_PMP1_relaxed', 'HASPINa', t_transition, 'Volume')
- PLK1a: initial vcField('_02_23_PMP1_relaxed', 'PLK1a', t_transition, 'Volume')
- H3: initial vcField('_02_23_PMP1_relaxed', 'H3', t_transition, 'Volume')
- pH3: initial vcField('_02_23_PMP1_relaxed', 'pH3', t_transition, 'Volume')
- pKNL1: initial vcField('_02_23_PMP1_relaxed', 'pKNL1', t_transition, 'Volume')
- BUB1a_pKNL1: initial vcField('_02_23_PMP1_relaxed', 'BUB1a_pKNL1', t_transition, 'Volume')
- BUB1a: initial vcField('_02_23_PMP1_relaxed', 'BUB1a', t_transition, 'Volume')
- H2A: initial vcField('_02_23_PMP1_relaxed', 'H2A', t_transition, 'Volume')
- pH2A: initial vcField('_02_23_PMP1_relaxed', 'pH2A', t_transition, 'Volume')
- BUB1a_his: initial vcField('_02_23_PMP1_relaxed', 'BUB1a_his', t_transition, 'Volume')
- SGO1: initial vcField('_02_23_PMP1_relaxed', 'SGO1', t_transition, 'Volume')
- pH2A_SGO1: initial vcField('_02_23_PMP1_relaxed', 'pH2A_SGO1', t_transition, 'Volume')
- CPCi: initial vcField('_02_23_PMP1_relaxed', 'CPCi', t_transition, 'Volume')
- pH3_CPCi: initial vcField('_02_23_PMP1_relaxed', 'pH3_CPCi', t_transition, 'Volume')
- pH2A_SGO1_CPCi: initial vcField('_02_23_PMP1_relaxed', 'pH2A_SGO1_CPCi', t_transition, 'Volume')
- CPCa: initial vcField('_02_23_PMP1_relaxed', 'CPCa', t_transition, 'Volume')
- pH3_CPCa: initial vcField('_02_23_PMP1_relaxed', 'pH3_CPCa', t_transition, 'Volume')
- pH2A_SGO1_CPCa: initial vcField('_02_23_PMP1_relaxed', 'pH2A_SGO1_CPCa', t_transition, 'Volume')
- PLK1i: initial vcField('_02_23_PMP1_relaxed', 'PLK1i', t_transition, 'Volume')
- TTKi: initial vcField('_02_23_PMP1_relaxed', 'TTKi', t_transition, 'Volume')
- pTTKi: initial vcField('_02_23_PMP1_relaxed', 'pTTKi', t_transition, 'Volume')
- TTKa: initial vcField('_02_23_PMP1_relaxed', 'TTKa', t_transition, 'Volume')
- pTTKa: initial vcField('_02_23_PMP1_relaxed', 'pTTKa', t_transition, 'Volume')
- NDC80: initial (Ndc80_availability * vcField('_02_23_PMP1_relaxed', 'NDC80', t_transition, 'Volume'))
- pNDC80: initial vcField('_02_23_PMP1_relaxed', 'pNDC80', t_transition, 'Volume')
- NDC80_TTKi: initial vcField('_02_23_PMP1_relaxed', 'NDC80_TTKi', t_transition, 'Volume')
- NDC80_pTTKi: initial vcField('_02_23_PMP1_relaxed', 'NDC80_pTTKi', t_transition, 'Volume')
- pNDC80_TTKi: initial vcField('_02_23_PMP1_relaxed', 'pNDC80_TTKi', t_transition, 'Volume')
- pNDC80_pTTKi: initial vcField('_02_23_PMP1_relaxed', 'pNDC80_pTTKi', t_transition, 'Volume')
- NDC80_TTKa: initial vcField('_02_23_PMP1_relaxed', 'NDC80_TTKa', t_transition, 'Volume')
- NDC80_pTTKa: initial vcField('_02_23_PMP1_relaxed', 'NDC80_pTTKa', t_transition, 'Volume')
- pNDC80_TTKa: initial vcField('_02_23_PMP1_relaxed', 'pNDC80_TTKa', t_transition, 'Volume')
- pNDC80_pTTKa: initial vcField('_02_23_PMP1_relaxed', 'pNDC80_pTTKa', t_transition, 'Volume')
- KNL1: initial vcField('_02_23_PMP1_relaxed', 'KNL1', t_transition, 'Volume')
- SGO1_CPCi: initial vcField('_02_23_PMP1_relaxed', 'SGO1_CPCi', t_transition, 'Volume')
- SGO1_CPCa: initial vcField('_02_23_PMP1_relaxed', 'SGO1_CPCa', t_transition, 'Volume')
- H3_CPCi: initial vcField('_02_23_PMP1_relaxed', 'H3_CPCi', t_transition, 'Volume')
- H3_CPCa: initial vcField('_02_23_PMP1_relaxed', 'H3_CPCa', t_transition, 'Volume')
- I: initial vcField('_02_23_PMP1_relaxed', 'I', t_transition, 'Volume')
- H3S10rep: initial vcField('_02_23_PMP1_relaxed', 'H3S10rep', t_transition, 'Volume')
- pH3S10rep: initial vcField('_02_23_PMP1_relaxed', 'pH3S10rep', t_transition, 'Volume')
- NDC80rep: initial (Ndc80_availability * vcField('_02_23_PMP1_relaxed', 'NDC80rep', t_transition, 'Volume'))
- pNDC80rep: initial vcField('_02_23_PMP1_relaxed', 'pNDC80rep', t_transition, 'Volume')

Reactions
1. HASPIN_activation_PLK1a: HASPINi => HASPINa
   modifier: PLK1a
   rate = ((Vmax * HASPINi) / (Km + HASPINi))
   with Km = KmPLK1 uM, Vmax = (kcatPLK1 * PLK1a) uM.s-1
   in chr
2. HASPIN_deactivation: HASPINa => HASPINi
   rate = ((Kf * HASPINa) - (Kr * HASPINi))
   with Kf = kpp s-1, Kr = 0 s-1
   in chr
3. H3_phos_HASPINa: H3 <=> pH3
   modifier: HASPINa
   rate = ((Vmax * H3) / (Km + H3))
   with Km = 2.391 uM, Vmax = (kcat * HASPINa) uM.s-1, kcat = kcatH3 s-1
   in chr
4. pH3_dephos: pH3 => H3
   rate = ((Kf * pH3) - (Kr * H3))
   with Kf = kpp s-1, Kr = 0 s-1
   in chr
5. pKNL1_BUB1a_binding: pKNL1 + BUB1a => BUB1a_pKNL1
   rate = (((Kf * pKNL1) * BUB1a) - (Kr * BUB1a_pKNL1))
   with Kf = kbind s-1.uM-1, Kr = 0 s-1
   in chr
6. H2A_phos_BUB1a_BUB1a:his_BUB1a:pKNL1: H2A <=> pH2A
   modifiers: I, BUB1a, BUB1a_his, BUB1a_pKNL1
   rate = ((Vmax * H2A) / (Km + H2A))
   with Km = (Km_app * (1.0 + (I / ki))) uM, Vmax = (kcat * (BUB1a + BUB1a_his + BUB1a_pKNL1)) uM.s-1, kcat = kcatH2A s-1
   in chr
7. pH2A_dephos: pH2A => H2A
   rate = ((Kf * pH2A) - (Kr * H2A))
   with Kf = kpp s-1, Kr = 0 s-1
   in chr
8. BUB1a:pKNL1_unbinding: BUB1a_pKNL1 => BUB1a_his + pKNL1
   rate = ((Kf * BUB1a_pKNL1) - ((Kr * BUB1a_his) * pKNL1))
   with Kf = (kbind * Kd) s-1, Kr = 0 s-1.uM-1, Kd = 34.8 uM
   in chr
9. BUB1a:his_release: BUB1a_his => BUB1a
   rate = ((Kf * BUB1a_his) - (Kr * BUB1a))
   with Kf = (kbind * Kd) s-1, Kr = 0 s-1, Kd = 1 uM
   in chr
10. pH2A_SGO1_binding: pH2A + SGO1 <=> pH2A_SGO1
   rate = (((Kf * pH2A) * SGO1) - (Kr * pH2A_SGO1))
   with Kf = kbind s-1.uM-1, Kr = (Kf * KdpH2ASgo1) s-1
   in chr
11. pH3_CPCi_binding: CPCi + pH3 <=> pH3_CPCi
   rate = (((Kf * CPCi) * pH3) - (Kr * pH3_CPCi))
   with Kf = kbind s-1.uM-1, Kr = (Kf * KdpH3) s-1
   in chr
12. pH2A:SGO1_CPCi_binding: pH2A_SGO1 + CPCi <=> pH2A_SGO1_CPCi
   rate = (((Kf * pH2A_SGO1) * CPCi) - (Kr * pH2A_SGO1_CPCi))
   with Kf = kbind s-1.uM-1, Kr = (Kf * KdSgo1) s-1
   in chr
13. CPC_cis_activation: CPCi <=> CPCa
   rate = ((Kf * CPCi) - (Kr * CPCa))
   with Kf = kcisCPC s-1, Kr = kppCPC s-1
   in chr
14. pH3:CPC_cis_activation: pH3_CPCi <=> pH3_CPCa
   rate = ((Kf * pH3_CPCi) - (Kr * pH3_CPCa))
   with Kf = kcisCPC s-1, Kr = kppCPC s-1
   in chr
15. pH2A:SGO1:CPC_cis_activation: pH2A_SGO1_CPCi <=> pH2A_SGO1_CPCa
   rate = ((Kf * pH2A_SGO1_CPCi) - (Kr * pH2A_SGO1_CPCa))
   with Kf = kcisCPC s-1, Kr = kppCPC s-1
   in chr
16. CPC_trans_activation_panCPCa: CPCi <=> CPCa
   modifiers: H3_CPCa, pH3_CPCa, SGO1_CPCa, pH2A_SGO1_CPCa
   rate = ((Vmax * CPCi) / (Km + CPCi))
   with Km = KmCPC uM, Vmax = (kcatCPC * (CPCa + H3_CPCa + pH3_CPCa + SGO1_CPCa + pH2A_SGO1_CPCa)) uM.s-1
   in chr
17. pH3:CPC_trans_activation_panCPCa: pH3_CPCi <=> pH3_CPCa
   modifiers: CPCa, H3_CPCa, SGO1_CPCa, pH2A_SGO1_CPCa
   rate = ((Vmax * pH3_CPCi) / (Km + pH3_CPCi))
   with Km = KmCPC uM, Vmax = (kcatCPC * (CPCa + H3_CPCa + pH3_CPCa + SGO1_CPCa + pH2A_SGO1_CPCa)) uM.s-1
   in chr
18. pH2A:SGO1:CPC_trans_activation_panCPCa: pH2A_SGO1_CPCi <=> pH2A_SGO1_CPCa
   modifiers: CPCa, H3_CPCa, pH3_CPCa, SGO1_CPCa
   rate = ((Vmax * pH2A_SGO1_CPCi) / (Km + pH2A_SGO1_CPCi))
   with Km = KmCPC uM, Vmax = (kcatCPC * (CPCa + H3_CPCa + pH3_CPCa + SGO1_CPCa + pH2A_SGO1_CPCa)) uM.s-1
   in chr
19. pH3_CPCa_binding: pH3 + CPCa <=> pH3_CPCa
   rate = (((Kf * pH3) * CPCa) - (Kr * pH3_CPCa))
   with Kf = kbind s-1.uM-1, Kr = (Kf * KdpH3) s-1
   in chr
20. pH2A:SGO1_CPCa_binding: pH2A_SGO1 + CPCa <=> pH2A_SGO1_CPCa
   rate = (((Kf * pH2A_SGO1) * CPCa) - (Kr * pH2A_SGO1_CPCa))
   with Kf = kbind s-1.uM-1, Kr = (Kf * KdSgo1) s-1
   in chr
21. PLK1_activation_panCPCa: PLK1i <=> PLK1a
   modifiers: CPCa, H3_CPCa, pH3_CPCa, SGO1_CPCa, pH2A_SGO1_CPCa
   rate = ((Vmax * PLK1i) / (Km + PLK1i))
   with Km = KmCPCsub uM, Vmax = (kcatCPCsub * (CPCa + H3_CPCa + pH3_CPCa + SGO1_CPCa + pH2A_SGO1_CPCa)) uM.s-1
   in chr
22. PLK1_deactivation: PLK1a => PLK1i
   rate = ((Kf * PLK1a) - (Kr * PLK1i))
   with Kf = kpp s-1, Kr = 0 s-1
   in chr
23. TTKi_phos_panCPCa: TTKi <=> pTTKi
   modifiers: CPCa, H3_CPCa, pH3_CPCa, SGO1_CPCa, pH2A_SGO1_CPCa
   rate = ((Vmax * TTKi) / (Km + TTKi))
   with Km = KmCPCsub uM, Vmax = (kcatCPCsub * (CPCa + H3_CPCa + pH3_CPCa + SGO1_CPCa + pH2A_SGO1_CPCa)) uM.s-1
   in chr
24. pTTKi_dephos: pTTKi => TTKi
   rate = ((Kf * pTTKi) - (Kr * TTKi))
   with Kf = kpp s-1, Kr = 0 s-1
   in chr
25. TTKa_phos_panCPCa: TTKa <=> pTTKa
   modifiers: CPCa, H3_CPCa, pH3_CPCa, SGO1_CPCa, pH2A_SGO1_CPCa
   rate = ((Vmax * TTKa) / (Km + TTKa))
   with Km = KmCPCsub uM, Vmax = (kcatCPCsub * (CPCa + H3_CPCa + pH3_CPCa + SGO1_CPCa + pH2A_SGO1_CPCa)) uM.s-1
   in chr
26. pTTKa_dephos: pTTKa => TTKa
   rate = ((Kf * pTTKa) - (Kr * TTKa))
   with Kf = kpp s-1, Kr = 0 s-1
   in chr
27. NDC80_phos_panCPCa: NDC80 <=> pNDC80
   modifiers: CPCa, H3_CPCa, pH3_CPCa, SGO1_CPCa, pH2A_SGO1_CPCa
   rate = ((Vmax * NDC80) / (Km + NDC80))
   with Km = KmCPCsub uM, Vmax = (kcatCPCsub * (CPCa + H3_CPCa + pH3_CPCa + SGO1_CPCa + pH2A_SGO1_CPCa)) uM.s-1
   in chr
28. pNDC80_dephos: pNDC80 => NDC80
   rate = ((Kf * pNDC80) - (Kr * NDC80))
   with Kf = kppKT s-1, Kr = 0 s-1
   in chr
29. NDC80_TTKi_binding: TTKi + NDC80 <=> NDC80_TTKi
   rate = (((Kf * TTKi) * NDC80) - (Kr * NDC80_TTKi))
   with Kf = kbind s-1.uM-1, Kr = (Kf * KdpNDC80TTK * phiNdc80) s-1
   in chr
30. NDC80_pTTKi_binding: pTTKi + NDC80 <=> NDC80_pTTKi
   rate = (((Kf * pTTKi) * NDC80) - (Kr * NDC80_pTTKi))
   with Kf = kbind s-1.uM-1, Kr = (Kf * KdpNDC80pTTK * phiNdc80) s-1
   in chr
31. pNDC80_TTKi_binding: TTKi + pNDC80 <=> pNDC80_TTKi
   rate = (((Kf * TTKi) * pNDC80) - (Kr * pNDC80_TTKi))
   with Kf = kbind s-1.uM-1, Kr = (Kf * KdpNDC80TTK) s-1
   in chr
32. pNDC80_pTTKi_binding: pTTKi + pNDC80 <=> pNDC80_pTTKi
   rate = (((Kf * pTTKi) * pNDC80) - (Kr * pNDC80_pTTKi))
   with Kf = kbind s-1.uM-1, Kr = (Kf * KdpNDC80pTTK) s-1
   in chr
33. NDC80_TTKa_binding: NDC80 + TTKa <=> NDC80_TTKa
   rate = (((Kf * NDC80) * TTKa) - (Kr * NDC80_TTKa))
   with Kf = kbind s-1.uM-1, Kr = (Kf * KdpNDC80TTK * phiNdc80) s-1
   in chr
34. NDC80_pTTKa_binding: pTTKa + NDC80 <=> NDC80_pTTKa
   rate = (((Kf * pTTKa) * NDC80) - (Kr * NDC80_pTTKa))
   with Kf = kbind s-1.uM-1, Kr = (Kf * KdpNDC80pTTK * phiNdc80) s-1
   in chr
35. pNDC80_TTKa_binding: TTKa + pNDC80 <=> pNDC80_TTKa
   rate = (((Kf * TTKa) * pNDC80) - (Kr * pNDC80_TTKa))
   with Kf = kbind s-1.uM-1, Kr = (Kf * KdpNDC80TTK) s-1
   in chr
36. pNDC80_pTTKa_binding: pNDC80 + pTTKa <=> pNDC80_pTTKa
   rate = (((Kf * pNDC80) * pTTKa) - (Kr * pNDC80_pTTKa))
   with Kf = kbind s-1.uM-1, Kr = (Kf * KdpNDC80pTTK) s-1
   in chr
37. NDC80:TTK_cis_activation: NDC80_TTKi <=> NDC80_TTKa
   rate = ((Kf * NDC80_TTKi) - (Kr * NDC80_TTKa))
   with Kf = kcisTTK s-1, Kr = kppKT s-1
   in chr
38. pNDC80:TTK_cis_activation: pNDC80_TTKi <=> pNDC80_TTKa
   rate = ((Kf * pNDC80_TTKi) - (Kr * pNDC80_TTKa))
   with Kf = kcisTTK s-1, Kr = kppKT s-1
   in chr
39. NDC80:pTTK_cis_activation: pNDC80_pTTKi <=> pNDC80_pTTKa
   rate = ((Kf * pNDC80_pTTKi) - (Kr * pNDC80_pTTKa))
   with Kf = kcisTTK s-1, Kr = kppKT s-1
   in chr
40. pNDC80:pTTK_cis_activation: pNDC80_pTTKi <=> pNDC80_pTTKa
   rate = ((Kf * pNDC80_pTTKi) - (Kr * pNDC80_pTTKa))
   with Kf = kcisTTK s-1, Kr = kppKT s-1
   in chr
41. NDC80:TTK_trans_activation: NDC80_TTKi <=> NDC80_TTKa
   modifiers: TTKa, pTTKa, NDC80_pTTKa, pNDC80_TTKa, pNDC80_pTTKa
   rate = ((Vmax * NDC80_TTKi) / (Km + NDC80_TTKi))
   with Km = KmTTK uM, Vmax = (kcatTTK * (TTKa + pTTKa + NDC80_TTKa + NDC80_pTTKa + pNDC80_TTKa + pNDC80_pTTKa)) uM.s-1
   in chr
42. pNDC80:TTK_trans_activation: pNDC80_TTKi <=> pNDC80_TTKa
   modifiers: TTKa, pTTKa, NDC80_TTKa, NDC80_pTTKa, pNDC80_pTTKa
   rate = ((Vmax * pNDC80_TTKi) / (Km + pNDC80_TTKi))
   with Km = KmTTK uM, Vmax = (kcatTTK * (TTKa + pTTKa + NDC80_TTKa + NDC80_pTTKa + pNDC80_TTKa + pNDC80_pTTKa)) uM.s-1
   in chr
43. NDC80:pTTK_trans_activation: NDC80_pTTKi <=> NDC80_pTTKa
   modifiers: TTKa, pTTKa, NDC80_TTKa, pNDC80_TTKa, pNDC80_pTTKa
   rate = ((Vmax * NDC80_pTTKi) / (Km + NDC80_pTTKi))
   with Km = KmTTK uM, Vmax = (kcatTTK * (TTKa + pTTKa + NDC80_TTKa + NDC80_pTTKa + pNDC80_TTKa + pNDC80_pTTKa)) uM.s-1
   in chr
44. pNDC80:pTTK_trans_activation: pNDC80_pTTKi <=> pNDC80_pTTKa
   modifiers: TTKa, pTTKa, NDC80_TTKa, NDC80_pTTKa, pNDC80_TTKa
   rate = ((Vmax * pNDC80_pTTKi) / (Km + pNDC80_pTTKi))
   with Km = KmTTK uM, Vmax = (kcatTTK * (TTKa + pTTKa + NDC80_TTKa + NDC80_pTTKa + pNDC80_TTKa + pNDC80_pTTKa)) uM.s-1
   in chr
45. KNL1_phos_panTTK: KNL1 <=> pKNL1
   modifiers: TTKa, pTTKa, NDC80_TTKa, NDC80_pTTKa, pNDC80_TTKa, pNDC80_pTTKa
   rate = ((Vmax * KNL1) / (Km + KNL1))
   with Km = kmTTKsub uM, Vmax = (kcatTTKsub * (TTKa + pTTKa + NDC80_TTKa + NDC80_pTTKa + pNDC80_TTKa + pNDC80_pTTKa)) uM.s-1
   in chr
46. pKNL1_dephos: pKNL1 => KNL1
   rate = ((Kf * pKNL1) - (Kr * KNL1))
   with Kf = kppKT s-1, Kr = 0 s-1
   in chr
47. TTKa_input: (nothing) => TTKa
   rate = ((kpp * (TTK_ic * TTKa_frac)) * input)
   in chr
48. PLK1a_input: (nothing) => PLK1a
   rate = ((kpp * (PLK1_ic * PLK1a_frac)) * input)
   in chr
49. TTK_cis_activation: TTKi <=> TTKa
   rate = ((Kf * TTKi) - (Kr * TTKa))
   with Kf = kcisTTK s-1, Kr = kpp s-1
   in chr
50. pTTK_cis_activation: pTTKi <=> pTTKa
   rate = ((Kf * pTTKi) - (Kr * pTTKa))
   with Kf = kcisTTK s-1, Kr = kpp s-1
   in chr
51. TTKi_output: TTKi => (nothing)
   rate = ((kpp * (TTK_ic * TTKa_frac)) * output)
   in chr
52. Plk1i_output: PLK1i => (nothing)
   rate = ((kpp * (PLK1_ic * PLK1a_frac)) * output)
   in chr
53. TTKi_phos_PLK1a: TTKi <=> pTTKi
   modifier: PLK1a
   rate = ((Vmax * TTKi) / (Km + TTKi))
   with Km = KmPLK1 uM, Vmax = (kcatPLK1 * PLK1a) uM.s-1
   in chr
54. TTKa_phos_PLK1a: TTKa <=> pTTKa
   modifier: PLK1a
   rate = ((Vmax * TTKa) / (Km + TTKa))
   with Km = KmPLK1 uM, Vmax = (kcatPLK1 * PLK1a) uM.s-1
   in chr
55. TTK_trans_activation: TTKi <=> TTKa
   modifiers: pTTKa, NDC80_TTKa, NDC80_pTTKa, pNDC80_TTKa, pNDC80_pTTKa
   rate = ((Vmax * TTKi) / (Km + TTKi))
   with Km = KmTTK uM, Vmax = (kcatTTK * (TTKa + pTTKa + NDC80_TTKa + NDC80_pTTKa + pNDC80_TTKa + pNDC80_pTTKa)) uM.s-1
   in chr
56. pTTK_trans_activation: pTTKi <=> pTTKa
   modifiers: TTKa, NDC80_TTKa, NDC80_pTTKa, pNDC80_TTKa, pNDC80_pTTKa
   rate = ((Vmax * pTTKi) / (Km + pTTKi))
   with Km = KmTTK uM, Vmax = (kcatTTK * (TTKa + pTTKa + NDC80_TTKa + NDC80_pTTKa + pNDC80_TTKa + pNDC80_pTTKa)) uM.s-1
   in chr
57. KNL1_phos_PLK1a: KNL1 <=> pKNL1
   modifier: PLK1a
   rate = ((Vmax * KNL1) / (Km + KNL1))
   with Km = KmPLK1 uM, Vmax = (kcatPLK1 * PLK1a) uM.s-1
   in chr
58. HASPIN_activation_panCPCa: HASPINi <=> HASPINa
   modifiers: CPCa, H3_CPCa, pH3_CPCa, SGO1_CPCa, pH2A_SGO1_CPCa
   rate = ((Vmax * HASPINi) / (Km + HASPINi))
   with Km = KmCPCsub uM, Vmax = (kcatCPCsub * (CPCa + H3_CPCa + pH3_CPCa + SGO1_CPCa + pH2A_SGO1_CPCa)) uM.s-1
   in chr
59. SGO1_CPCi_binding: SGO1 + CPCi <=> SGO1_CPCi
   rate = (((Kf * SGO1) * CPCi) - (Kr * SGO1_CPCi))
   with Kf = kbind s-1.uM-1, Kr = (Kf * KdSgo1) s-1
   in chr
60. SGO1:CPCi_pH2A_binding: SGO1_CPCi + pH2A <=> pH2A_SGO1_CPCi
   rate = (((Kf * SGO1_CPCi) * pH2A) - (Kr * pH2A_SGO1_CPCi))
   with Kf = kbind s-1.uM-1, Kr = (Kf * KdpH2ASgo1) s-1
   in chr
61. SGO1_CPCa_binding: SGO1 + CPCa <=> SGO1_CPCa
   rate = (((Kf * SGO1) * CPCa) - (Kr * SGO1_CPCa))
   with Kf = kbind s-1.uM-1, Kr = (Kf * KdSgo1) s-1
   in chr
62. SGO1:CPCa_pH2A_binding: SGO1_CPCa + pH2A <=> pH2A_SGO1_CPCa
   rate = (((Kf * SGO1_CPCa) * pH2A) - (Kr * pH2A_SGO1_CPCa))
   with Kf = kbind s-1.uM-1, Kr = (Kf * KdpH2ASgo1) s-1
   in chr
63. SGO1:CPC_cis_activation: SGO1_CPCi <=> SGO1_CPCa
   rate = ((Kf * SGO1_CPCi) - (Kr * SGO1_CPCa))
   with Kf = kcisCPC s-1, Kr = kppCPC s-1
   in chr
64. SGO1:CPC_trans_activation_panCPCa: SGO1_CPCi <=> SGO1_CPCa
   modifiers: CPCa, H3_CPCa, pH3_CPCa, pH2A_SGO1_CPCa
   rate = ((Vmax * SGO1_CPCi) / (Km + SGO1_CPCi))
   with Km = KmCPC uM, Vmax = (kcatCPC * (CPCa + H3_CPCa + pH3_CPCa + SGO1_CPCa + pH2A_SGO1_CPCa)) uM.s-1
   in chr
65. H3_CPCi_binding: H3 + CPCi <=> H3_CPCi
   rate = (((Kf * H3) * CPCi) - (Kr * H3_CPCi))
   with Kf = kbind s-1.uM-1, Kr = (Kf * KdH3) s-1
   in chr
66. H3:CPC_cis_activation: H3_CPCi <=> H3_CPCa
   rate = ((Kf * H3_CPCi) - (Kr * H3_CPCa))
   with Kf = kcisCPC s-1, Kr = kppCPC s-1
   in chr
67. H3:CPC_trans_activation_panCPCa: H3_CPCi <=> H3_CPCa
   modifiers: CPCa, pH3_CPCa, SGO1_CPCa, pH2A_SGO1_CPCa
   rate = ((Vmax * H3_CPCi) / (Km + H3_CPCi))
   with Km = KmCPC uM, Vmax = (kcatCPC * (CPCa + H3_CPCa + pH3_CPCa + SGO1_CPCa + pH2A_SGO1_CPCa)) uM.s-1
   in chr
68. H3_CPCa_binding: H3 + CPCa <=> H3_CPCa
   rate = (((Kf * H3) * CPCa) - (Kr * H3_CPCa))
   with Kf = kbind s-1.uM-1, Kr = (Kf * KdH3) s-1
   in chr
69. NDC80:TTKi_phos_panCPCa: NDC80_TTKi <=> pNDC80_TTKi
   modifiers: CPCa, H3_CPCa, pH3_CPCa, SGO1_CPCa, pH2A_SGO1_CPCa
   rate = ((Vmax * NDC80_TTKi) / (Km + NDC80_TTKi))
   with Km = KmCPCsub uM, Vmax = (kcatCPCsub * (CPCa + H3_CPCa + pH3_CPCa + SGO1_CPCa + pH2A_SGO1_CPCa)) uM.s-1
   in chr
70. NDC80:pTTKi_phos_panCPCa: NDC80_pTTKi <=> pNDC80_pTTKi
   modifiers: CPCa, H3_CPCa, pH3_CPCa, SGO1_CPCa, pH2A_SGO1_CPCa
   rate = ((Vmax * NDC80_pTTKi) / (Km + NDC80_pTTKi))
   with Km = KmCPCsub uM, Vmax = (kcatCPCsub * (CPCa + H3_CPCa + pH3_CPCa + SGO1_CPCa + pH2A_SGO1_CPCa)) uM.s-1
   in chr
71. NDC80:pTTKa_phos_panCPCa: NDC80_pTTKa <=> pNDC80_pTTKa
   modifiers: CPCa, H3_CPCa, pH3_CPCa, SGO1_CPCa, pH2A_SGO1_CPCa
   rate = ((Vmax * NDC80_pTTKa) / (Km + NDC80_pTTKa))
   with Km = KmCPCsub uM, Vmax = (kcatCPCsub * (CPCa + H3_CPCa + pH3_CPCa + SGO1_CPCa + pH2A_SGO1_CPCa)) uM.s-1
   in chr
72. pNDC80:TTKi_dephos: pNDC80_TTKi => NDC80_TTKi
   rate = ((Kf * pNDC80_TTKi) - (Kr * NDC80_TTKi))
   with Kf = kppKT s-1, Kr = 0 s-1
   in chr
73. NDC80:TTKi_phosalt_panCPCa: NDC80_TTKi <=> NDC80_pTTKi
   modifiers: CPCa, H3_CPCa, pH3_CPCa, SGO1_CPCa, pH2A_SGO1_CPCa
   rate = ((Vmax * NDC80_TTKi) / (Km + NDC80_TTKi))
   with Km = KmCPCsub uM, Vmax = (kcatCPCsub * (CPCa + H3_CPCa + pH3_CPCa + SGO1_CPCa + pH2A_SGO1_CPCa)) uM.s-1
   in chr
74. NDC80:pTTKi_dephos: NDC80_pTTKi => NDC80_TTKi
   rate = ((Kf * NDC80_pTTKi) - (Kr * NDC80_TTKi))
   with Kf = kppKT s-1, Kr = 0 s-1
   in chr
75. NDC80:TTKi_phos_PLK1a: NDC80_TTKi <=> NDC80_pTTKi
   modifier: PLK1a
   rate = ((Vmax * NDC80_TTKi) / (Km + NDC80_TTKi))
   with Km = KmPLK1 uM, Vmax = (kcatPLK1 * PLK1a) uM.s-1
   in chr
76. pNDC80:pTTKi_dephos: pNDC80_pTTKi => NDC80_pTTKi
   rate = ((Kf * pNDC80_pTTKi) - (Kr * NDC80_pTTKi))
   with Kf = kppKT s-1, Kr = 0 s-1
   in chr
77. pNDC80:pTTKi_dephosalt: pNDC80_pTTKi => pNDC80_TTKi
   rate = ((Kf * pNDC80_pTTKi) - (Kr * pNDC80_TTKi))
   with Kf = kppKT s-1, Kr = 0 s-1
   in chr
78. pNDC80:TTKa_dephos: pNDC80_TTKa => NDC80_TTKa
   rate = ((Kf * pNDC80_TTKa) - (Kr * NDC80_TTKa))
   with Kf = kppKT s-1, Kr = 0 s-1
   in chr
79. NDC80:TTKa_phosalt_panCPCa: NDC80_TTKa <=> NDC80_pTTKa
   modifiers: CPCa, H3_CPCa, pH3_CPCa, SGO1_CPCa, pH2A_SGO1_CPCa
   rate = ((Vmax * NDC80_TTKa) / (Km + NDC80_TTKa))
   with Km = KmCPCsub uM, Vmax = (kcatCPCsub * (CPCa + H3_CPCa + pH3_CPCa + SGO1_CPCa + pH2A_SGO1_CPCa)) uM.s-1
   in chr
80. NDC80:pTTKa_dephos: NDC80_pTTKa => NDC80_TTKa
   rate = ((Kf * NDC80_pTTKa) - (Kr * NDC80_TTKa))
   with Kf = kppKT s-1, Kr = 0 s-1
   in chr
81. NDC80:TTKa_phos_PLK1a: NDC80_TTKa <=> NDC80_pTTKa
   modifier: PLK1a
   rate = ((Vmax * NDC80_TTKa) / (Km + NDC80_TTKa))
   with Km = KmPLK1 uM, Vmax = (kcatPLK1 * PLK1a) uM.s-1
   in chr
82. pNDC80:pTTKa_dephos: pNDC80_pTTKa => NDC80_pTTKa
   rate = ((Kf * pNDC80_pTTKa) - (Kr * NDC80_pTTKa))
   with Kf = kppKT s-1, Kr = 0 s-1
   in chr
83. pNDC80:pTTKa_dephosalt: pNDC80_pTTKa => pNDC80_TTKa
   rate = ((Kf * pNDC80_pTTKa) - (Kr * pNDC80_TTKa))
   with Kf = kppKT s-1, Kr = 0 s-1
   in chr
84. pNDC80:TTKa_phos_panCPCa: pNDC80_TTKa <=> pNDC80_pTTKa
   modifiers: CPCa, H3_CPCa, pH3_CPCa, SGO1_CPCa, pH2A_SGO1_CPCa
   rate = ((Vmax * pNDC80_TTKa) / (Km + pNDC80_TTKa))
   with Km = KmCPCsub uM, Vmax = (kcatCPCsub * (CPCa + H3_CPCa + pH3_CPCa + SGO1_CPCa + pH2A_SGO1_CPCa)) uM.s-1
   in chr
85. pNDC80:TTKa_phos_PLK1a: pNDC80_TTKa <=> pNDC80_pTTKa
   modifier: PLK1a
   rate = ((Vmax * pNDC80_TTKa) / (Km + pNDC80_TTKa))
   with Km = KmPLK1 uM, Vmax = (kcatPLK1 * PLK1a) uM.s-1
   in chr
86. pNDC80:TTKi_phos_panCPCa: pNDC80_TTKi <=> pNDC80_pTTKi
   modifiers: CPCa, H3_CPCa, pH3_CPCa, SGO1_CPCa, pH2A_SGO1_CPCa
   rate = ((Vmax * pNDC80_TTKi) / (Km + pNDC80_TTKi))
   with Km = KmCPCsub uM, Vmax = (kcatCPCsub * (CPCa + H3_CPCa + pH3_CPCa + SGO1_CPCa + pH2A_SGO1_CPCa)) uM.s-1
   in chr
87. pNDC80:TTKi_phos_PLK1a: pNDC80_TTKi <=> pNDC80_pTTKi
   modifier: PLK1a
   rate = ((Vmax * pNDC80_TTKi) / (Km + pNDC80_TTKi))
   with Km = KmPLK1 uM, Vmax = (kcatPLK1 * PLK1a) uM.s-1
   in chr
88. NDC80:TTKa_phos_panCPCa: NDC80_TTKa => pNDC80_TTKa
   modifiers: CPCa, H3_CPCa, pH3_CPCa, SGO1_CPCa, pH2A_SGO1_CPCa
   rate = ((Vmax * NDC80_TTKa) / (Km + NDC80_TTKa))
   with Km = KmCPCsub uM, Vmax = (kcatCPCsub * (CPCa + H3_CPCa + pH3_CPCa + SGO1_CPCa + pH2A_SGO1_CPCa)) uM.s-1
   in chr
89. H3S10rep_phos_panCPCa: H3S10rep <=> pH3S10rep
   modifiers: CPCa, H3_CPCa, pH3_CPCa, SGO1_CPCa, pH2A_SGO1_CPCa
   rate = ((Vmax * H3S10rep) / (Km + H3S10rep))
   with Km = KmCPCsub uM, Vmax = (kcatCPCsub * (CPCa + H3_CPCa + pH3_CPCa + SGO1_CPCa + pH2A_SGO1_CPCa)) uM.s-1
   in chr
90. pH3S10rep_dephos: pH3S10rep => H3S10rep
   rate = ((Kf * pH3S10rep) - (Kr * H3S10rep))
   with Kf = kpp s-1, Kr = 0 s-1
   in chr
91. NDC80rep_phos_panCPCa: NDC80rep <=> pNDC80rep
   modifiers: CPCa, H3_CPCa, pH3_CPCa, SGO1_CPCa, pH2A_SGO1_CPCa
   rate = ((Vmax * NDC80rep) / (Km + NDC80rep))
   with Km = KmCPCsub uM, Vmax = (kcatCPCsub * (CPCa + H3_CPCa + pH3_CPCa + SGO1_CPCa + pH2A_SGO1_CPCa)) uM.s-1
   in chr
92. pNDC80rep_dephos: pNDC80rep => NDC80rep
   rate = ((Kf * pNDC80rep) - (Kr * NDC80rep))
   with Kf = kppKT s-1, Kr = 0 s-1
   in chr

Parameters
kpp = 0.01 s-1; HASPIN_ic = (((HASPIN_copiespc * chrN_scaling) / avogadrosnumber) * (mol2umol / (has_vol * cum2liter))) uM; Dimmob = 0 um2.s-1; Dcyt = 10 um2.s-1; PLK1_ic = (((PLK1_copiespc * chrN_scaling) / avogadrosnumber) * (mol2umol / (cyt_vol * cum2liter))) uM; PLK1a_frac = 0.1; kcatCPC = 0.013 s-1; KmCPC = 97 uM; kin_y1 = ((chrH * 0.5) - (kinH * 0.5)) um; chrH = 3.6 um; chrW = 1.3 um; kinH = 0.3 um
kinW = 0.075 um; Histone_ic = (max_nucleosome * 2.0 * nucleosome_acces * condensation_state) uM; kin_y2 = ((chrH * 0.5) + (kinH * 0.5)) um; L_kin_x2 = (x_mid - (KK_disSim / 2.0)) um; x_mid = (chrW / 2.0) um; KK_disRef = 0.575 um; R_kin_x1 = (x_mid + (KK_disSim / 2.0)) um; L_kin_x1 = edge um; R_kin_x2 = (x_mid + (KK_disSim / 2.0) + kinW) um; Histone_densadj = (KK_disRef / KK_disSim); Dslow = (Dapp * alpha * ((t + t_step) ^ (alpha - 1.0))) um2.s-1; hasW = 0.1 um
hasH = chrH um; KK_disSim = 1.15 um; kbind = 0.2 uM-1.s-1; kppKT = 0.01 s-1; KNL1_ic = ((KNL1_copiespc / avogadrosnumber) * (mol2umol / (chr_number * kin_vol * cum2liter))) uM; SGO1_ic = (((SGO1_copiespc * chrN_scaling) / avogadrosnumber) * (mol2umol / (cyt_vol * cum2liter))) uM; KdpH3 = 0.09 uM; CPCi_ic = (((CPC_copiespc * chrN_scaling) / avogadrosnumber) * (mol2umol / (cyt_vol * cum2liter))) uM; kcisCPC = 1.1e-07 s-1; PLK1i_frac = (1.0 - PLK1a_frac); TTK_ic = (((TTK_copiespc * chrN_scaling) / avogadrosnumber) * (mol2umol / (cyt_vol * cum2liter))) uM; NDC80_ic = ((NDC80_copiespc / avogadrosnumber) * (mol2umol / (chr_number * kin_vol * cum2liter))) uM
KdpNDC80TTK = 8.7 uM; phiNdc80 = 10; KdpNDC80pTTK = 0.21 uM; kcisTTK = 5e-05 s-1; kcatTTK = 1.5833 s-1; KmTTK = 54 uM; TTKa_frac = 0.1; TTKi_frac = (1.0 - TTKa_frac); KdSgo1 = 0.0528 uM; input = 1; output = 1; chr_number = 46
vcell_depth = 1 um; kcatPLK1 = 12 s-1; KmPLK1 = 79 uM; BUB1_ic = (((BUB1_copiespc * chrN_scaling) / avogadrosnumber) * (mol2umol / (cyt_vol * cum2liter))) uM; KdpH2ASgo1 = 0.1 uM; Ndc80_availability = 0.1; KdH3 = 0.38 uM; t_step = 10 s; alpha = 0.5; Dapp = 0.001 um2; Km_app = 10.4 uM; ki = (((Km_app * kbind) - kcatH2A) / kbind) uM
kcatH2A = 1.71 s-1; I_arms = 0.5; I_cent = 0; Havail_arms = (1.0 - I_arms); Havail_cent = (1.0 - I_cent); chr_vol = (3.1416 * ((chrW / 4.0) ^ 2.0) * chrH) um3; voxelL = 0.5 um; avogadrosnumber = 6.02214e+23 mol-1; mol2umol = 1e+06; cum2liter = 1e-15; CPC_copiespc = 399013; NDC80_copiespc = 292919
kinL = voxelL um; kin_vol = (kinH * (kinW * 2.0) * kinL) um3; KNL1_copiespc = 146459; BUB1_copiespc = 325994; SGO1_copiespc = 476121; TTK_copiespc = 149153; HASPIN_copiespc = 105676; hasL = voxelL um; has_vol = (hasH * hasW * hasL) um3; PLK1_copiespc = 1.30507e+06; max_nucleosome = 400 uM; nucleosome_acces = 0.15
L_has_x3 = (x_mid - (hasW / 2.0)) um; R_has_x4 = (x_mid + (hasW / 2.0)) um; kcatH3 = 0.467 s-1; condensation_state = 1; chrN_scaling = 0.0105989; cyt_vol = ((chrW * voxelL * chrH) - chr_vol) um3; CPCi_init_perc = 0.5; kcatCPCsub = 0.7 s-1; KmCPCsub = 22 uM; kppCPC = 0.0008 s-1; kcatTTKsub = 0.0342 s-1; kmTTKsub = 19.2 uM
edge = 0 um; delT = 17.1; max_vel = 0.0167; t_transition = 30 s; norm_x_x = exp(( - ((x_L_L - x_mid) ^ 2.0) / (2.0 * (sigma_x_X ^ 2.0)))); x_L_L = 0.3625; x_R_R = 0.9375; sigma_x_X = 0.2875; sigma_y_y = 0.15; scale_y = 0.5; y_mid = (chrH / 2.0); G_bar = ((1.0 * ((y >= kin_y1) && (y <= kin_y2))) + (exp(( - ((y - kin_y1) ^ 2.0) / (2.0 * (sigma_y_y ^ 2.0)))) * (y < kin_y1)) + (exp(( - ((y - kin_y2) ^ 2.0) / (2.0 * (sigma_y_y ^ 2.0)))) * (y > kin_y2)))
nu = 0.1